Homologous Expression and Characterization of an LPMO from Commensal Lactiplantibacillus plantarum WCFS1 and Comparison with Related Enzymes from Chitin-Degrading Bacteria
Homologous Expression
and Characterization of an LPMO
from Commensal Lactiplantibacillus plantarum WCFS1 and Comparison with Related Enzymes from Chitin-Degrading
Bacteria. Hanne Berggreen, et al. ACS Omega. 2026 Jun 17;11(25). PMC13325158, F1

Schematic overview of LPMO reaction pathways examined in this study, indicating the assays used to probe individual steps and the type of information obtained
